MNXR114740: malonyl-CoA:malonyl-CoA C-acyltransferase (decarboxylating, methylating, 2-methylbutanoate-forming)

Reaction: S-adenosyl-L-homocysteine + 2 CO2 + (S)-2-Methylbutanoyl-[acp] + 2 NADP(+) + 2 CoA + H2O = 2 malonyl-CoA + S-adenosyl-L-methionine + 2 NADPH + Acyl-carrier protein
Not balanced or not checked.
Compounds:
- S-adenosyl-L-homocysteine (MNXM1102167; chebi:57856), C14H20N6O5S, charge 0, SMILES NC1=NC=NC2=C1N=CN2[C@@H]1O[C@H](CSCC[C@H]([NH3+])C(=O)[O-])[C@@H](O)[C@H]1O
- CO2 (MNXM13; chebi:16526), CO2, charge 0, SMILES O=C=O
- (S)-2-Methylbutanoyl-[acp] (MNXM164003; keggC:C21129), C5H9OS*, charge 0, SMILES [*]SC(=O)[C@@H](C)CC
- NADP(+) (MNXM5; chebi:58349), C21H25N7O17P3, charge -3, SMILES NC(=O)C1=CC=C[N+]([C@@H]2O[C@H](COP(=O)([O-])OP(=O)([O-])OC[C@H]3O[C@@H](N4C=NC5=C4N=CN=C5N)[C@H](OP(=O)([O-])[O-])[C@@H]3O)[C@@H](O)[C@H]2O)=C1
- CoA (MNXM727276; chebi:57287), C21H32N7O16P3S, charge -4, SMILES CC(C)(COP(=O)([O-])OP(=O)([O-])OC[C@H]1O[C@@H](N2C=NC3=C2N=CN=C3N)[C@H](O)[C@@H]1OP(=O)([O-])[O-])[C@@H](O)C(=O)NCCC(=O)NCCS
- H2O (WATER; mnx:WATER), H2O, charge 0, SMILES [H]O[H]
- malonyl-CoA (MNXM1106093; chebi:57384), C24H33N7O19P3S, charge -5, SMILES CC(C)(COP(=O)([O-])OP(=O)([O-])OC[C@H]1O[C@@H](N2C=NC3=C2N=CN=C3N)[C@H](O)[C@@H]1OP(=O)([O-])[O-])[C@@H](O)C(=O)NCCC(=O)NCCSC(=O)CC(=O)[O-]
- S-adenosyl-L-methionine (MNXM1363767; chebi:59789), C15H23N6O5S, charge 1, SMILES C[S+](CC[C@H]([NH3+])C(=O)[O-])C[C@H]1O[C@@H](N2C=NC3=C2N=CN=C3N)[C@H](O)[C@@H]1O
- NADPH (MNXM738702; chebi:57783), C21H26N7O17P3, charge -4, SMILES NC(=O)C1=CN([C@@H]2O[C@H](COP(=O)([O-])OP(=O)([O-])OC[C@H]3O[C@@H](N4C=NC5=C4N=CN=C5N)[C@H](OP(=O)([O-])[O-])[C@@H]3O)[C@@H](O)[C@H]2O)C=CC1
- Acyl-carrier protein (MNXM740694; keggC:C00229), H4S*, charge 0, SMILES [H]S[*]([H])([H])[H]
EC numbers: 2.3.1.244 (2-methylbutanoate polyketide synthase)

The same reaction in each source database:
- KEGG R11445 (malonyl-CoA:malonyl-CoA C-acyltransferase (decarboxylating, methylating, 2-methylbutanoate-forming)): 2 Malonyl-CoA + Acyl-carrier protein + 2 NADPH + 2 H+ + S-Adenosyl-L-methionine <=> (S)-2-Methylbutanoyl-[acp] + 2 CoA + 2 CO2 + 2 NADP+ + S-Adenosyl-L-homocysteine + H2O
